Reaction: UDP + CPD-8592 = UDP-alpha-D-glucuronate + GalNAc-chondroitin-dermatan
Not balanced or not checked.
Compounds:
- UDP (MNXM1102128; chebi:58223), C9H11N2O12P2, charge -3, SMILES O=C1C=CN([C@@H]2O[C@H](COP(=O)([O-])OP(=O)([O-])[O-])[C@@H](O)[C@H]2O)C(=O)N1
- CPD-8592 (MNXM507070; seedM:cpd25353), C6H8O7*, charge -1, SMILES [*]O[C@@H]1O[C@H](C(=O)[O-])[C@@H](O)[C@H](O)[C@H]1O
- UDP-alpha-D-glucuronate (MNXM1104890; chebi:58052), C15H19N2O18P2, charge -3, SMILES O=C1C=CN([C@@H]2O[C@H](COP(=O)([O-])OP(=O)([O-])O[C@H]3O[C@H](C(=O)[O-])[C@@H](O)[C@H](O)[C@H]3O)[C@@H](O)[C@H]2O)C(=O)N1
- GalNAc-chondroitin-dermatan (MNXM521801; seedM:cpd27133), C8H14NO6*, charge 0, SMILES [*]O[C@@H]1O[C@H](CO)[C@H](O)[C@H](O)[C@H]1NC(C)=O

The same reaction in each source database:
- ModelSEED: UDPglucuronate + GalNAc-chondroitin-dermatan = UDP + CPD-8592

Names: alpha-D-glucuronate:N-acetyl-beta-D-galactosaminyl-(1->4)-beta-D-glucuronosyl-proteoglycan 3-beta-glucuronosyltransferase; 2.4.1.226-RXN.c; N-acetylgalactosaminyl-proteoglycan 3-beta-glucuronosyltransferase; UDP-alpha-D-glucuronate:N-acetyl-beta-D-galactosaminyl-(1->4)-beta-D-glucuronosyl-proteoglycan 3-beta-glucuronosyltransferase; chondroitin glucuronyltransferase II; 2.4.1.226-RXN.g
EC numbers: 2.4.1.226 (N-acetylgalactosaminyl-proteoglycan 3-beta-glucuronosyltransferase)
Source identifiers: ModelSEED rxn17577, ModelSEED rxn17578
MetaNetX MNXR174119
